Pathway: UDP-N-acetyl-alpha-D-glucosamine biosynthesis
Organism: Yersinia enterocolitica serotype O:8 / biotype 1B (strain NCTC 13174 / 8081)

Class: Nucleotide-sugar biosynthesis

Sub-pathway: N-acetyl-alpha-D-glucosamine 1-phosphate from alpha-D-glucosamine 6-phosphate (route II)
Step 2 of 2: Bifunctional protein GlmU, gene glmU (YE4204), UniProt A1JTC3, EC 2.7.7.23, 2.3.1.157
  alpha-D-glucosamine 1-phosphate + acetyl-CoA = N-acetyl-alpha-D-glucosamine 1-phosphate + CoA + H(+) [RHEA:13725]
  N-acetyl-alpha-D-glucosamine 1-phosphate + UTP + H(+) = UDP-N-acetyl-alpha-D-glucosamine + diphosphate [RHEA:13509]
  Cofactors: Mg(2+)
  Location: Cytoplasm
  Function: Catalyzes the last two sequential reactions in the de novo biosynthetic pathway for UDP-N-acetylglucosamine (UDP-GlcNAc). The C-terminal domain catalyzes the transfer of acetyl group from acetyl coenzyme A to glucosamine-1-phosphate (GlcN-1-P) to produce N-acetylglucosamine-1-phosphate (GlcNAc-1-P), which is converted into UDP-GlcNAc by the transfer of uridine 5-monophosphate (from uridine 5-triphosphate), a reaction catalyzed by the N-terminal domain.
  Evidence for the pathway: by sequence model

Sub-pathway: UDP-N-acetyl-alpha-D-glucosamine from N-acetyl-alpha-D-glucosamine 1-phosphate
Step 1 of 1: Bifunctional protein GlmU, gene glmU (YE4204), UniProt A1JTC3, EC 2.7.7.23, 2.3.1.157
  alpha-D-glucosamine 1-phosphate + acetyl-CoA = N-acetyl-alpha-D-glucosamine 1-phosphate + CoA + H(+) [RHEA:13725]
  N-acetyl-alpha-D-glucosamine 1-phosphate + UTP + H(+) = UDP-N-acetyl-alpha-D-glucosamine + diphosphate [RHEA:13509]
  Cofactors: Mg(2+)
  Location: Cytoplasm
  Function: Catalyzes the last two sequential reactions in the de novo biosynthetic pathway for UDP-N-acetylglucosamine (UDP-GlcNAc). The C-terminal domain catalyzes the transfer of acetyl group from acetyl coenzyme A to glucosamine-1-phosphate (GlcN-1-P) to produce N-acetylglucosamine-1-phosphate (GlcNAc-1-P), which is converted into UDP-GlcNAc by the transfer of uridine 5-monophosphate (from uridine 5-triphosphate), a reaction catalyzed by the N-terminal domain.
  Evidence for the pathway: by sequence model
